G00004 (cpd29763) in ModelSEED biochemistry

Formed in:
- GDP-mannose + G00003 <=> GDP + G00004 (rxn31287, EC 2.4.1.132)
Consumed in:
- GDP-mannose + G00004 <=> GDP + G00005 (rxn34318)